Schematic diagram shows that CBHA abrogates TNF-Alpha-induced PAI-1 expression in human pleural mesothelial cells through enhancement of MKP-5/MKP-1 expression and repression of MAPK/AP-1 signal pathway (see test for further explanation)
Histone Deacetylase Inhibitor Impairs Plasminogen Activator Inhibitor-1 Expression via Inhibiting TNF-α-Activated MAPK/AP-1 Signaling Cascade. Wei-Lin Chen, et al. Biomed Res Int. 2014;2014:231012. PMC3953480, Figure 5

Schematic diagram shows that CBHA abrogates TNF-α-induced PAI-1 expression in human pleural mesothelial cells through enhancement of MKP-5/MKP-1 expression and repression of MAPK/AP-1 signal pathway (see test for further explanation). Single arrow, established signal pathway; double arrow, possible signal pathway. (P), phosphorylated.

Text mining of the figure suggests these Homo sapiens genes: SERPINE1, MAPK9, MAPK12, JUNB, JUN, MAPK8, MAPK10, MAPK14, DUSP1, JUND, FOSL2, MAPK11, TNF, FOSB, FOSL1, FOS, DUSP10, MAPK13
